Curated chemical-gene interactions, Comparative Toxicogenomics Database
Organism: Mus musculus

The compound results in decreased expression of protein:
- Ogt (PMID 27231347)

Interactions in context:
- the compound promotes the reaction [Dextran Sulfate results in increased expression of IL10 mRNA] (PMID 38437956)
- the compound promotes the reaction [Dextran Sulfate results in increased expression of IL1B mRNA] (PMID 38437956)
- the compound promotes the reaction [Dextran Sulfate results in increased expression of IL6 mRNA] (PMID 38437956)
- the compound promotes the reaction [Dextran Sulfate results in increased phosphorylation of JAK2 protein] (PMID 38437956)
- the compound promotes the reaction [Acetaminophen results in increased phosphorylation of and results in increased activity of MAPK8 protein] (PMID 29325178)
- the compound promotes the reaction [Dextran Sulfate results in increased expression of NOS2 mRNA] (PMID 38437956)
- the compound inhibits the reaction [Dextran Sulfate results in decreased expression of OGA protein] (PMID 38437956)
- the compound results in decreased activity of and results in increased expression of OGA protein (PMID 27231347)
- the compound inhibits the reaction [Dextran Sulfate results in increased expression of OGT protein] (PMID 38437956)
- the compound promotes the reaction [Dextran Sulfate results in increased expression of PTGS2 mRNA] (PMID 38437956)
- the compound promotes the reaction [Dextran Sulfate results in increased expression of PTGS2 protein] (PMID 38437956)
- the compound promotes the reaction [Dextran Sulfate results in increased phosphorylation of STAT3 protein] (PMID 38437956)
- the compound promotes the reaction [Dextran Sulfate results in increased expression of TNF mRNA] (PMID 38437956)

Effects on cell and tissue processes:
- the compound promotes the reaction [Acetaminophen results in increased necrotic cell death], in Liver (PMID 29325178)
- the compound promotes the reaction [Acetaminophen results in increased protein O-GlcNAcylation via threonine], in Liver (PMID 29325178)
- the compound results in increased protein O-GlcNAcylation via threonine, in Liver (PMID 29325178)
- the compound promotes the reaction [Dextran Sulfate results in increased protein O-linked glycosylation], in Colon, Rectum (PMID 38437956)
- the compound results in increased protein O-linked glycosylation, in Bone Marrow Cells, Cells, Cultured (PMID 27231347)

Compound: thiamet G (MeSH C572247)
